Reaction: N-(5-phospho-D-ribosyl)anthranilate:pyrophosphate phosphoribosyl-transferase
KEGG reaction R01073

Equation:
N-(5-Phospho-D-ribosyl)anthranilate + Diphosphate <=> Anthranilate + 5-Phospho-alpha-D-ribose 1-diphosphate

Compounds:
  Diphosphate (C00013, H4P2O7)
  Anthranilate (C00108, C7H7NO2)
  5-Phospho-alpha-D-ribose 1-diphosphate (C00119, C5H13O14P3)
  N-(5-Phospho-D-ribosyl)anthranilate (C04302, C12H16NO9P)

Substrate-product pairs:
  Anthranilate / N-(5-Phospho-D-ribosyl)anthranilate (RC00440)

Pathways:
  Phenylalanine, tyrosine and tryptophan biosynthesis (map00400)
  Metabolic pathways (map01100)
  Biosynthesis of secondary metabolites (map01110)
  Biosynthesis of amino acids (map01230)

Modules:
  Tryptophan biosynthesis, chorismate => tryptophan (M00023)

Enzymes:
  anthranilate phosphoribosyltransferase (EC 2.4.2.18)

Orthologs:
  anthranilate phosphoribosyltransferase (trpD, K00766): budding yeast TRP4; Arabidopsis TRP1
  anthranilate synthase/phosphoribosyltransferase (trpGD, K13497): E. coli trpD

Cross-references:
  RHEA: 11771
